Pathway figure: The established PET-biodegradation pathways
Paper: Perspectives on the microorganisms with the potentials of PET-degradation. Xiao-huan Liu, et al. Front Microbiol. 2025;16(NA). PMC11938130, F1
Automatic matches of the figure's words to Homo sapiens gene names (unchecked): HADHA, PLAT, SMOX, PAOX, SMR3B

Caption: Summary of the established PET-biodegradation pathways. TA, terephthalamide; TPA, terephthalic acid; TPADO, terephthalate 1,2-dioxygenase; TCA, tricarboxylic acid
